Pathway figure: Schematic of signaling crosstalk between androgen receptor and epidermal growth factor receptor pathways
Paper: Androgen receptor as a targeted therapy for breast cancer. Joseph P Garay, et al. Am J Cancer Res. 2012;2(4):434-445. PMC3410582, F1
Automatic matches of the figure's words to Homo sapiens gene names (unchecked): NRAS, KRAS, HRAS, AR, MAPK1, EGF, MAPK3

Caption: Schematic of signaling crosstalk between androgen receptor and epidermal growth factor receptor pathways. Concurrent signaling via androgen receptor with the epidermal growth factor receptor (left) leads to cell cycle arrest. Signaling via one or the other pathway (right) leads to growth proliferation. p21 is required for AR signaling in either situation.
